MNXR130973: 3(or 17)beta-hydroxysteroid dehydrogenase

Reaction: NADH (MNXM10) + H(+) (MNXM1) + 5beta-pregnan-3,20-dione (MNXM729569) = 20alpha-hydroxy-5beta-pregnan-3-one (MNXM728915) + NAD(+) (MNXM8)
Mass and charge balanced.
Compounds:
- NADH (MNXM10; chebi:57945), C21H27N7O14P2, charge -2, SMILES NC(=O)C1=CN([C@@H]2O[C@H](COP(=O)([O-])OP(=O)([O-])OC[C@H]3O[C@@H](N4C=NC5=C4N=CN=C5N)[C@H](O)[C@@H]3O)[C@@H](O)[C@H]2O)C=CC1
- H(+) (MNXM1; mnx:PROTON), H, charge 1, SMILES [H+]
- 5beta-pregnan-3,20-dione (MNXM729569; chebi:30154), C21H32O2, charge 0, SMILES CC(=O)[C@H]1CC[C@H]2[C@@H]3CC[C@@H]4CC(=O)CC[C@]4(C)[C@H]3CC[C@]12C
- 20alpha-hydroxy-5beta-pregnan-3-one (MNXM728915; chebi:78666), C21H34O2, charge 0, SMILES C[C@H](O)[C@H]1CC[C@H]2[C@@H]3CC[C@@H]4CC(=O)CC[C@]4(C)[C@H]3CC[C@]12C
- NAD(+) (MNXM8; chebi:57540), C21H26N7O14P2, charge -1, SMILES NC(=O)C1=CC=C[N+]([C@@H]2O[C@H](COP(=O)([O-])OP(=O)([O-])OC[C@H]3O[C@@H](N4C=NC5=C4N=CN=C5N)[C@H](O)[C@@H]3O)[C@@H](O)[C@H]2O)=C1
EC numbers: 1.1.1.51 (3(or 17)beta-hydroxysteroid dehydrogenase)

The same reaction in each source database:
- SABIO-RK 11980: NADH + H+ + 5beta-Pregnane-3,20-dione = NAD+ + 20alpha-Hydroxy-5beta-pregnan-3-one
